Organism: Homo sapiens
Source: miRTarBase
Content: experimentally tested microRNA to target interactions; genes are those of the organism named

Repressed targets with strong evidence (16):
- LEFTY2 (left-right determination factor 2): Immunohistochemistry, Luciferase reporter assay, Microarray, Northern blot, qRT-PCR, Western blo; PMID 21266536
- TGFBR2 (transforming growth factor beta receptor 2): Luciferase reporter assay, qRT-PCR, Western blot; PMID 28352351
- NR4A2 (nuclear receptor subfamily 4 group A member 2): Luciferase reporter assay, Microarray (site GACCUCCUCCCAAGCACUUC, AACUCCCUGGAAAUAACUGAGCACUUU); PMID 19885849
- LEFTY1 (left-right determination factor 1): Immunohistochemistry, Luciferase reporter assay, Microarray, Northern blot, qRT-PCR, Western blo; PMID 21266536
- ARL4C (ARF like GTPase 4C): Luciferase reporter assay, RNA-seq, Western blotting (site UGCGACAAUUUCUUAAGCACUUU); PMID 33880033
- MBNL2 (muscleblind like splicing regulator 2): Luciferase reporter assay, Microarray (site UCACUCUUGGUUUUCAGGAUAUAACAGCACUUC); Luciferase reporter assay, Microarray, Other; PMID 19229866, 21802640
- ERBB4 (erb-b2 receptor tyrosine kinase 4): Luciferase reporter assay, Microarray (site GAUACUCAGAAAUGUAGUUUGCACUUAA); PMID 19885849
- IRF9 (interferon regulatory factor 9): Luciferase reporter assay, qRT-PCR, Western blot; PMID 28318807
- TRPS1 (transcriptional repressor GATA binding 1): Luciferase reporter assay, Microarray (site CUACUUAGGAAAAAAAGGGUAGCACUUA, GGCAGAGGCAUGGAUUCUUUGCAGAGCACUU); Luciferase reporter assay, Microarray, Other; PMID 19229866, 21802640
- CCND2 (cyclin D2): Luciferase reporter assay, Microarray, Northern blot, Western blot (site CCATTCCATTCGAAAAGCACTTT, AGGCTCAGATGTCGTAATTTGCACTTA); PMID 21062975
- AKT1 (AKT serine/threonine kinase 1): Luciferase reporter assay (site ccctcagatgatctctccacggtagcacttgaccttttcgacgctta, ccctcagatgatctctccacggtcaacagggaccttttcgacgctta); PMID 23185040
- CDK2 (cyclin dependent kinase 2): Luciferase reporter assay, Microarray, Northern blot, Western blot (site GTTTCAGTATTAGATGCACTTA, ATTTTGAGAATGCTGACACTTT); PMID 21062975
- VEGFA (vascular endothelial growth factor A): ELISA, Luciferase reporter assay (site AGACTCCGGCGGAAGCATTCC); ELISA, Luciferase reporter assay, Other; PMID 18320040, 19574400
- CXCL8 (C-X-C motif chemokine ligand 8): ELISA, Flow, Immunohistochemistry, In situ hybridization, Luciferase reporter assay, Microarray, qRT-PCR, Western blot (site 5'GUGAGGACAUGUGGAAGCACUUU3'); ELISA, Flow, Immunohistochemistry, In situ hybridization, Luciferase reporter assay, Microarray, qRT-PCR, Western blot; PMID 26199092
- MAP3K1 (mitogen-activated protein kinase kinase kinase 1): Luciferase reporter assay (site CAUAAUUUUAUUUUUUUGGAGCACUUUUCAG, CAUAAUUUUAUUUUUUUGGACGAGUUUUCAG); PMID 26842910
- KLF13 (KLF transcription factor 13): Luciferase reporter assay, Microarray (site GCUGUUUCCAAAGAGAGCACUUA); Luciferase reporter assay, Microarray, Other; PMID 19229866, 21802640

Weak evidence from HITS-CLIP, PMID 19536157 (10):
- ACOX1 (acyl-CoA oxidase 1)
- ADAM17 (ADAM metallopeptidase domain 17)
- CDIPT (CDP-diacylglycerol--inositol 3-phosphatidyltransferase)
- FAHD1 (FAH domain containing oxaloacetate decarboxylase 1)
- FAM114A1 (family with sequence similarity 114 member A1)
- GOLGA2 (golgin A2)
- KBTBD6 (kelch repeat and BTB domain containing 6)
- MAPKAPK5 (MAPK activated protein kinase 5)
- ZBED1 (zinc finger BED-type containing 1)
- ZNF454 (zinc finger protein 454)

Weak evidence from HITS-CLIP, PMID 21572407 (1):
PCNX2

Weak evidence from HITS-CLIP, PMID 22927820 (7):
HAS2 ENTPD4 MTMR9 LIAS CCDC30 SLC35F6 STAC2

Weak evidence from HITS-CLIP, PMID 23313552 (125):
MAN2B2, ZMAT3, UBE2V2, LGSN, NUGGC, FKBP14, OCIAD1, TRIOBP, HS3ST1, SERINC1, RABGAP1L, GPR137B, CPT1A, ISCA2, BHMT2, GTF2H3, RNF34, RTN2, CXorf38, SH3BP5, CFAP68, LDHD, NUDT3, PIGO, HOOK3,
ABCG8, LRRD1, RNF115, MYLK3, BCAS4, PDE4C, SGTB, PRXL2A, XTBD1, MTRFR, STX4, KLHL27, SANBR, WWC1, KCNK6, FAAP24, SYNPO2L, SF3B3, ZNF174, MSRB2, F2RL1, DRAXIN, MYPN, TRAF3IP2, ORAI2,
GTF2IRD2B, QRFPR, TSPAN6, PRPF4, BKGD, RBM41, CCDC125, SLC25A33, LINC00598, SLC35F5, RPL14, RFK, ZNF578, PARD3, IRAK4, NOL9, USP15, GEMIN8, TENT4B, ZNF7, CAPZA2, DDI2, LRIF1, ACOT9, CCL5,
GDF5-AS1, MINK1, ZNF426, TMOD3, VPS53, ZNF347, ZNF446, SLC6A4, H2BC11, EIF2B2, ESR2, TMEM127, SUGP1, MYO1F, GPRIN3, FOXRED2, MANEAL, KCND3, C14orf119, DCTN5, C1orf50, CD28, MSH3, DNAL1, TIMM10,
LY6G5B, PDHB, THEM4, DNAJB13, ANKS4B, SPRING1, ASB16, GTF2IRD2, SLC7A11, ZYG11A, APEX2, CEP104, ABHD18, TLR7, PTGIS, ATP1B3, ZNF665, TNIP3, GNB5, DNAJB4, METTL8, UBOX5, RNF19B, SLC1A5, CCDC198

Weak evidence from HITS-CLIP, PMID 23706177 (6):
RMND1, WDR73, ZNF785, RAB42, ABI2, N4BP2L2

Weak evidence from HITS-CLIP, PMID 23824327 (30):
ZNF554, POLM, FEM1A, SLC35H1, SPCS1, CHCHD5, GATAD1, H2BC8, LSM3, SPIB, DEGS1, OSTM1, ELOC, ESR1, RANGAP1, MFSD2A, TM4SF5, ICA1L, CBX5, C15orf40, SRCAP, PNRC1, FBXL2, POLR3F, MELK,
WDR53, SEC23B, CYB5A, APOH, GTF2H2C

Weak evidence from HITS-CLIP, PMID 24906430 (1):
- MYH9 (myosin heavy chain 9)

Weak evidence from HITS-CLIP, PMID 27418678 (11):
SP2, DNAAF10, MRPS10, C17orf75, DCPH1, OLAH, SON, ZNF786, FAM241A, MPPE1, LRRC58

Weak evidence from PAR-CLIP, HITS-CLIP, PMID 21572407 (1):
ULK1

Weak evidence from PAR-CLIP, PMID 20371350 (16):
- PRRG4 (proline rich and Gla domain 4)
- NR2F2 (nuclear receptor subfamily 2 group F member 2)
- HAUS8 (HAUS augmin like complex subunit 8)
- PSD3 (pleckstrin and Sec7 domain containing 3)
- CRK (CRK proto-oncogene, adaptor protein)
- KLHL21 (kelch like family member 21)
- KBTBD2 (kelch repeat and BTB domain containing 2)
- C18orf32 (chromosome 18 open reading frame 32)
- RBM12B (RNA binding motif protein 12B)
- CLIP4 (CAP-Gly domain containing linker protein family member 4)
- POU2F1 (POU class 2 homeobox 1)
- CCDC6 (coiled-coil domain containing 6)
- ZBTB18 (zinc finger and BTB domain containing 18)
- RPL17-C18orf32 (RPL17-C18orf32 readthrough)
- AGMAT (agmatinase (putative))
- COX6B1 (cytochrome c oxidase subunit 6B1)

Weak evidence from PAR-CLIP, PMID 21572407 (34):
DAD1, DIS3L, DNAJB14, EIF2S1, F2RL3, FAABTP, FAM89A, FOXJ2, GATA6, GDF11, GLO1, HOXB3, HSPA13, HSPA4L, LCLAT1, LIN52, MASTL, MBNL3, MED17, POLR3A, PRKACB, PTPDC1, RGMB, RHOC, SAMD12,
SAMD8, SATB2, SH3GLB1, SIK1, SNAP47, TFAP4, TMEM100, TNKS2, ZNF805

Weak evidence from PAR-CLIP, PMID 22012620 (60):
- ABHD15 (abhydrolase domain containing 15)
- ADAT2 (adenosine deaminase tRNA specific 2)
- ARL10 (ARF like GTPase 10)
- ATP6V1C1 (ATPase H+ transporting V1 subunit C1)
- AVL9 (AVL9 cell migration associated)
- BRI3BP (BRI3 binding protein)
- BTG1 (BTG anti-proliferation factor 1)
- CCSAP (centriole, cilia and spindle associated protein)
- CECR2 (CECR2 histone acetyl-lysine reader)
- CLCN3 (Cl-/H+ antiporter 3)
- CUL3 (cullin 3)
- DLGAP5 (DLG associated protein 5)
- DPP8 (dipeptidyl peptidase 8)
- DPYSL2 (dihydropyrimidinase like 2)
- EEIG2 (EEIG family member 2)
- ELAVL2 (ELAV like RNA binding protein 2)
- ETNK1 (ethanolamine kinase 1)
- EXO5 (exonuclease 5)
- FBXL7 (F-box and leucine rich repeat protein 7)
- FHDC1 (FH2 domain containing 1)
- GALNT3 (polypeptide N-acetylgalactosaminyltransferase 3)
- HABP4 (hyaluronan binding protein 4)
- HADHB (hydroxyacyl-CoA dehydrogenase trifunctional multienzyme complex subunit beta)
- HAS3 (hyaluronan synthase 3)
- HIVEP2 (HIVEP zinc finger 2)
- HMBOX1 (homeobox containing 1)
- ICMT (isoprenylcysteine carboxyl methyltransferase)
- IGF1R (insulin like growth factor 1 receptor)
- INO80D (INO80 complex subunit D)
- IRF2 (interferon regulatory factor 2)
- KCNJ8 (potassium inwardly rectifying channel subfamily J member 8)
- KLF3 (KLF transcription factor 3)
- KREMEN1 (kringle containing transmembrane protein 1)
- LIMA1 (LIM domain and actin binding 1)
- MAP1B (microtubule associated protein 1B)
- MBNL1 (muscleblind like splicing regulator 1)
- MCUR1 (mitochondrial calcium uniporter regulator 1)
- NHSL2 (NHS like 2)
- NME6 (NME/NM23 nucleoside diphosphate kinase 6)
- PAK2 (p21 (RAC1) activated kinase 2)
- PALS1 (protein associated with LIN7 1, MAGUK p55 family member)
- PER1 (period circadian regulator 1)
- PIGA (phosphatidylinositol glycan anchor biosynthesis class A)
- RASGEF1A (RasGEF domain family member 1A)
- REST (RE1 silencing transcription factor)
- RNASEH1 (ribonuclease H1)
- RPRD2 (regulation of nuclear pre-mRNA domain containing 2)
- SAR1B (secretion associated Ras related GTPase 1B)
- SERF1A (small EDRK-rich factor 1A)
- SERF1B (small EDRK-rich factor 1B)
- SLAIN2 (SLAIN family member 2)
- SUZ12 (SUZ12 polycomb repressive complex 2 subunit)
- TIMM17A (translocase of inner mitochondrial membrane 17A)
- TIPE1 (TNF alpha induced protein 8 like 1)
- TNFRSF10B (TNF receptor superfamily member 10b)
- TXK (TXK tyrosine kinase)
- UNK (unk zinc finger)
- ZNF264 (zinc finger protein 264)
- ZNF385A (zinc finger protein 385A)
- ZNF532 (zinc finger protein 532)

Weak evidence from PAR-CLIP, PMID 22100165 (14):
ABLIM1, ATAD2, BACH1, CADM2, EMC1, FAM9C, FGF7, HIP1, IFFO1, ITGA2, MACIR, MICA, SORCS2, TSR1

Weak evidence from PAR-CLIP, PMID 22291592 (4):
DDR2, FEM1C, MORC1, SNX5

Weak evidence from PAR-CLIP, PMID 23446348 (74):
HMGB1, IPO9, UBXN2A, BMP8B, RESF1, GIGYF1, CREBRF, PDPK1, SERF2, PLA2G12A, SOCS5, CRISPLD2, EFCAB11, CYCS, DNAJC10, ZNF12, IFNAR2, CMPK1, FZD9, DCTN6, CEP72, KCNMB1, GPR155, HYPK, NR2C2,
QSOX1, NEK8, ELK4, NFIB, MFN1, FANCA, MED18, FOXK1, WEE1, BCL2L2, TTC9, MIXL1, YOD1, FOXK2, UBN2, TAOK1, C9orf40, CREB1, KCNA7, GINS4, PRIM1, KIF6, RAB11FIP1, CAVIN1, AGO3,
SBNO1, ZNF317, TNRC6B, CRCP, NR2F6, FXYD5, TMEM134, SLC28A1, GABPB1, MED16, ZNF514, HNRNPR, WSB1, ZNF682, CNKSR3, PARP1, TMEM38A, GPR157, GRK7, COX19, MFAP2, MCM7, PFKP, YIPF4

Weak evidence from PAR-CLIP, PMID 23592263 (28):
ZNFX1, LPAR2, FHIP2A, CAPRIN2, ERGIC2, ZBTB33, ZFYVE26, DAZAP2, NR1D2, MYO1D, KIAA0513, MIGA2, KPNA2, SLC22A23, BLCAP, CSNK1A1, DUSP2, BSCL2, ARID4B, FZD6, ZBTB34, MARK2, KIF13A, SPRED1, RAB22A,
MKNK2, COX10, APH1A

Weak evidence from PAR-CLIP, PMID 24398324 (3):
- RBBP6 (RB binding protein 6, ubiquitin ligase)
- SUCO (SUN domain containing ossification factor)
- TXNIP (thioredoxin interacting protein)

Weak evidence from PAR-CLIP, PMID 26701625 (7):
SYNJ2BP, SBF1, PLEKHM1, COX6C, KLHL8, RAB3IP, KLHDC10

Weak evidence from PAR-CLIP, PMID 27292025 (13):
- DPP9 (dipeptidyl peptidase 9)
- DSTYK (dual serine/threonine and tyrosine protein kinase)
- GCNT3 (glucosaminyl (N-acetyl) transferase 3, mucin type)
- GRB10 (growth factor receptor bound protein 10)
- HNRNPUL1 (heterogeneous nuclear ribonucleoprotein U like 1)
- ISY1 (ISY1 spliceosome associated protein)
- KPNA6 (karyopherin subunit alpha 6)
- LRCH3 (leucine rich repeats and calponin homology domain containing 3)
- NDUFAF3 (NADH:ubiquinone oxidoreductase complex assembly factor 3)
- SLC12A6 (solute carrier family 12 member 6)
- TRIM65 (tripartite motif containing 65)
- VAMP3 (vesicle associated membrane protein 3)
- ZNF70 (zinc finger protein 70)

microRNA: hsa-miR-302d-3p
